Organism: Homo sapiens

Receptors in cell-cell communication lists:
ADORA1 (Adenosine receptor A1): listed by OmniPath ligrecextra; PMID 32514148
ADORA2A (Adenosine receptor A2a): listed by OmniPath ligrecextra; PMID 32514148
ADORA2B (Adenosine receptor A2b): listed by OmniPath ligrecextra; PMID 32514148
ADORA3 (Adenosine receptor A3): listed by OmniPath ligrecextra; PMID 32514148

Ligand: NT5E+SLC29A3